Changes in expression of genes involved in ethanol oxidation and TCA cycle in K
Effect of ethanol supplementation on the transcriptional landscape of bionanocellulose producer Komagataeibacter xylinus E25. Małgorzata Ryngajłło, et al. Appl Microbiol Biotechnol. 2019;103(16):6673-6688. PMC6667682, F2

Changes in expression of genes involved in ethanol oxidation and TCA cycle in K. xylinus E25. a The general pathway of ethanol metabolism and the TCA cycle progression. Genes are colored according to log2 fold change in expression between SH and SH+EtOH cultures. Stars denote statistically significant changes (called by DESeq2; adjusted p value ≤ 0.05). IM, inner membrane; OM, outer membrane. Mean expression levels (FPKM) of b subunits of cytochrome ba(3) ubiquinol oxidase (UOX); c subunits of NADH-quinone oxidoreductase, operon 2. Transcripts mean FPKM values are shown in either gray or blue, for cells grown in either the basal medium or the medium supplemented with EtOH, respectively. Bars represent the means from 3 replicated cultures. Thin black bars denote standard error

Automatic matches of the figure's words to Homo sapiens gene names (unchecked): ALDH1A1, ADH7, ADHFE1, ABCD1, ADH1A, ADH1B, MAEA, PDHA1, PDHB, PTCRA, ALDH2, ALDH3A1, ALDH1A3, ALDH3B1, ALDH9A1, ADH1C, ALDH3A2, ADH4, ADH5, ADH6, SDHB, SDHC, ALDH7A1, SDHA, ALDH1A2, ALDH5A1
